Pathway: N(7)-methylguanine-tRNA biosynthesis
Organism: Bacteroides fragilis (strain ATCC 25285 / DSM 2151 / CCUG 4856 / JCM 11019 / LMG 10263 / NCTC 9343 / Onslow / VPI 2553 / EN-2)

Class: tRNA modification

Member: tRNA (guanine-N(7)-)-methyltransferase, gene trmB (BF3770), UniProt Q5L8Y2, EC 2.1.1.33
  guanosine(46) in tRNA + S-adenosyl-L-methionine = N(7)-methylguanosine(46) in tRNA + S-adenosyl-L-homocysteine [RHEA:42708]
  Function: Catalyzes the formation of N(7)-methylguanine at position 46 (m7G46) in tRNA.
  Evidence for the pathway: by sequence model
